# YWHAZ
Organism: Homo sapiens

Complexes listed under this subunit:
1. ITGA4, YWHAZ [PDB; PDB:4hkc]
2. RND3 x2, YWHAZ x2 [PDB; PDB:4bg6]
3. YWHAZ x2, CBY1 x2 [PDB; PDB:4wrq]
4. YWHAZ x4, SOS1 x4 [PDB; PDB:6f08]
5. USP8 x4, YWHAZ x4 [PDB; PDB:6f09]
6. MAPT x2, YWHAZ x4 [PDB; PDB:8qdv]
7. YWHAZ x4, PRKCE x2 [PDB; PDB:2wh0]
8. YWHAZ x2, PI4KB x2 [PDB; PDB:5nas]
9. YWHAZ x2, STK11 x2 [PDB; PDB:5wxn]
10. YWHAZ x2, STK26 x2 [PDB; PDB:5xy9]
11. YWHAZ x2, TBC1D7 x2 [PDB; PDB:5ulo]
12. YWHAZ x2, MAP3K5 x2 [PDB; PDB:6ejl]
13. BRAF, YWHAZ x2, MAP2K1 [PDB; PDB:7mfd]
14. CFTR, YWHAZ x2 [PDB; PDB:5d3f, PDB:5d2d]
15. YWHAZ x2, GAB2 x2 [PDB; PDB:5ewz, PDB:5exa]
16. GP1BA x2, YWHAZ x2 [PDB; PDB:8we2, PDB:8wf6]
17. YWHAZ x4, CAMKK2 x2 [PDB; PDB:6ef5, PDB:6eww]
18. YWHAZ x2, CRTC1 x2 [PDB; PDB:7d8h, PDB:7d8p, PDB:7d9v]
19. CDC25C x2, YWHAZ x2 [PDB; PDB:5m37, PDB:5m36, PDB:5m35]
20. RAF1 x2, YWHAZ x2 [PDB; PDB:4ihl, PDB:4fj3, PDB:3nkx, PDB:3cu8]
21. NR3C1 x2, YWHAZ x2 [PDB; PDB:8a9g, PDB:6yos, PDB:6yo8, PDB:6ymo]
22. BRAF-RAF1-14-3-3 complex: RAF1, BRAF, YWHAZ [CORUM; PMID 18332145]
23. YWHAZ x2 [PDB; PDB:5jm4, PDB:1qja, PDB:6fnc, PDB:3rdh, PDB:2o02, PDB:6rlz, PDB:6fn9, PDB:6fna]
24. BRAF x2, YWHAZ x2 [PDB; PDB:8vyw, PDB:8vyo, PDB:8vyu, PDB:8vyr, PDB:6xag, PDB:7mff, PDB:8vyv, PDB:6q0k]
25. BRAF-RAF1-14-3-3 complex: RAF1, BRAF, YWHAQ, YWHAB, SFN, YWHAG, YWHAE, YWHAZ, YWHAH [Compleat; PMID 18332145]
26. PALS1-Par3-aPKC-14-3-3 zeta complex: YWHAB, PRKCI, YWHAE, YWHAZ, PALS1, PARD3, PARD3B [Compleat; PMID 14653998]
27. FOXO3-YWHAZ complex: FOXO3, YWHAZ [ComplexPortal; PMID 12923550, 10102273, 7678926, 11864996, 8061611, 4065410, 14755292, 21621563]
28. B-Ksr1-MEK-MAPK-14-3-3 complex: YWHAQ, MAPK1, YWHAB, MAP2K2, YWHAG, YWHAE, YWHAZ, MAP2K1, YWHAH, KSR2, KSR1 [Compleat; PMID 10891492]
29. Ksr1 complex (Ksr1, Mek, 14-3-3), unstimulated: YWHAQ, YWHAB, SFN, MAP2K2, YWHAG, YWHAE, YWHAZ, MAP2K1, YWHAH, KSR2, KSR1 [Compleat; PMID 11741534]
30. HT_DM_Cluster66: P4HA2, P4HB, PDIA4, P4HA1, PDIA3, YWHAB, YWHAE, YWHAZ, PDIA2, CHIT1, P4HA3, PDILT, MYCBPAP, ERP27, POFUT2 [Compleat; PMID 22036573]
31. PALS1-PATJ-CRB3-PAR3-PAR6-aPKC-14-3-3 zeta complex: MPDZ, YWHAB, PRKCI, YWHAE, YWHAZ, PALS1, PATJ, PARD3, PARD3B, CRB3, PARD6A [Compleat; PMID 14653998]
32. Lebercilin complex (Lca5, Ncl, Npm1, Ywhae, HSPA1A/B, Dctn1, Dctn2): NPM1, NUCLEOLIN, YWHAB, YWHAE, YWHAZ, DCTN2, DCTN1, LCA5, CLEC2D [Compleat; PMID 17546029]
33. Ksr1 complex (Ksr1, Mek, 14-3-3, Mapk), EGF stimulated: YWHAQ, MAPK1, YWHAB, SFN, MAP2K2, YWHAG, YWHAE, YWHAZ, MAP2K1, YWHAH, KSR2, KSR1 [Compleat; PMID 11741534]
34. Ksr1-CK2-MEK-14-3-3 complex, PDGF treated: CSNK2A2, YWHAQ, YWHAB, MAP2K2, YWHAG, YWHAE, YWHAZ, CSNK2B, CSNK2A1, MAP2K1, YWHAH, KSR2, KSR1, LY6G5B [Compleat; PMID 17174095]
35. HT_DM_Cluster46: CYP11A1, CYP11B1, CYP11B2, AK4, YWHAQ, YWHAB, SFN, ADK, YWHAE, YWHAZ, CYP27A1, CYP24A1, ENDOG, CYP27C1, CDCA8, PDF, DNAJC17, AK3 [Compleat; PMID 22036573]
36. HT_SC_Cluster85: SGK1, MAST4, TREH, LATS1, GRK2, YWHAQ, YWHAB, SFN, GRK4, GRK5, GRK3, GRK6, YWHAG, YWHAE, YWHAZ, YWHAH, ROCK1, PRP4K, GRK1, NEK11, GRK7, SGK2, LATS2, PI4KB [Compleat]
37. Hippo/Warts pathway: MEIS1, MEIS2, LATS1, ABL1, YWHAQ, TEAD1, YWHAB, SFN, YAP1, CSNK1D, CSNK1E, RASSF2, YWHAE, YWHAZ, XIAP, STK4, STK3, BIRC3, BIRC2, TEAD4, TEAD2, TSHZ3, FAT4, DCHS2, TSHZ1, RASSF6, MOB1B, LIX1L, LIX1, FRMD1, BIRC7, MYO19, DCHS1, FRMD6, TEAD3, MEIS3, WWTR1, CDH23, RASSF4, SAV1, MOB1A, TSHZ2, LATS2 [Compleat]